S15 regulon
Streptococcus pneumoniae TIGR4, RegPrecise 3

Biological process: Ribosome biogenesis
Regulator family: RF00114
Regulog: S15 - Streptococcaceae
Regulator type: RNA regulatory element
Size: 1 genes in 1 operons
Method: comparative genomics reconstruction; positions are relative to the first gene's start codon

Regulated operons:
- rpsO. Element: TCTTGGTTACAGGCA... at -61 (score 27.4). Genes: rpsO (SP_1626): SSU ribosomal protein S15p (S13e).
